IL29
Organism: Mus musculus

Receptors in cell-cell communication lists:
1. Ifnlr1 (Interferon lambda receptor 1): listed by Yuzwa 2016